CoA synthesis in Homo sapiens
Subsystem of Recon3D flux-consistent model, a genome-scale metabolic model of Homo sapiens, version 3.01. It holds 14 reactions and 10 genes.

1. ATP:Pantothenate 4-Phosphotransferase (r0578), EC 2.7.1.33
   Adenosine Triphosphate + Pantetheine -> Proton + Adenosine Diphosphate + Pantetheine 4-Phosphate  (cytosol)
   Genes: PANK3 or PANK2 or PANK1 or PANK4
   Evidence: PMID 13163064, 15105273, 15659606

2. Dephospho Coenzyme A Nucleotidohydrolase (r0591), EC 3.6.1.9
   Water + Dephospho Coenzyme A <-> 2 Proton + Adenosine Monophosphate + Pantetheine 4-Phosphate  (cytosol)
   Genes: ENPP3 or ENPP1
   Evidence: PMID 11579996, 11946484

3. Phosphopantetheine Adenylyltransferase (Ec 2.7.7.3) (PTPAT)
   Proton + Adenosine Triphosphate + Pantetheine 4-Phosphate -> Diphosphate + Dephospho Coenzyme A  (cytosol)
   Genes: COASY

4. Dephospho Coenzyme A Kinase (DPCOAK), EC 2.7.1.24
   Adenosine Triphosphate + Dephospho Coenzyme A -> Proton + Adenosine Diphosphate + Coenzyme A  (cytosol)
   Genes: COASY

5. ATP:Pantothenate 4-Phosphotransferase (r0579), EC 2.7.1.33
   Adenosine Triphosphate + Pantetheine -> Proton + Adenosine Diphosphate + Pantetheine 4-Phosphate  (mitochondrion)
   Genes: PANK3 or PANK2 or PANK1 or PANK4
   Evidence: PMID 13163064, 15105273, 15659606

6. ATP:Pantetheine-4-Phosphate Adenylyltransferase (r0590), EC 2.7.7.3
   Proton + Adenosine Triphosphate + Pantetheine 4-Phosphate -> Diphosphate + Dephospho Coenzyme A  (mitochondrion)
   Genes: COASY
   Evidence: PMID 11923312, 11994049, 13163064, 15893380

7. ATP:Dephospho Coenzyme A 3-Phosphotransferase (r0033), EC 2.7.1.24
   Adenosine Triphosphate + Dephospho Coenzyme A -> Proton + Coenzyme A + Adenosine Diphosphate  (mitochondrion)
   Genes: COASY
   Evidence: PMID 11923312, 11994049, 13163064, 15893380

8. 3-Hydroxyisobutyryl Coenzyme A Hydrolase (r0596), EC 3.1.2.4
   Water + 3-Hydroxypropanoyl Coenzyme A -> Proton + Coenzyme A + 3-Hydroxypropionate  (mitochondrion)
   Genes: HIBCH
   Evidence: PMID 10989434, 8188708, 8824301

9. Pyrophasphatase (Dephospho Coenzyme A, Extracellular) (DPCOAPPe), EC 3.6.1.9
   Water + Dephospho Coenzyme A -> 2 Proton + Adenosine Monophosphate + Pantetheine 4-Phosphate  (extracellular space)

10. Phosphatase, Extracellular (PAN4PPe), EC 3.1.3.-
   Water + Pantetheine 4-Phosphate -> Orthophosphate + Pantetheine  (extracellular space)

11. Pantothenate Kinase (PNTK), EC 2.7.1.33
   Adenosine Triphosphate + (R)-Pantothenate -> Proton + Adenosine Diphosphate + D-4-Phosphopantothenate  (cytosol)
   Genes: PANK3 or PANK2 or PANK1 or PANK1 or PANK2 or PANK1 or PANK2 or PANK2 or PANK4

12. Phosphopantothenate-Cysteine Ligase (PPNCL3), EC 3.1.3.4
   Adenosine Triphosphate + L-Cysteine + D-4-Phosphopantothenate -> Proton + Adenosine Monophosphate + Diphosphate + N-((R)-4-Phosphopantothenoyl)-L-Cysteine  (cytosol)
   Genes: PPCS

13. Phosphopantothenoylcysteine Decarboxylase (PPCDC), EC 4.1.1.36
   Proton + N-((R)-4-Phosphopantothenoyl)-L-Cysteine -> Carbon Dioxide + Pantetheine 4-Phosphate  (cytosol)
   Genes: PPCDC
   Evidence: PMID 11923312

14. (R)-4-Phosphopantothenate:L-Cysteine Ligase Ec:6.3.2.5 (r0671)
   L-Cysteine + Cytidine-5'-Triphosphate + D-4-Phosphopantothenate -> Proton + Diphosphate + Cytidine 5'-Monophosphate + N-((R)-4-Phosphopantothenoyl)-L-Cysteine  (cytosol)
   Genes: PPCS
   Evidence: PMID 11923312, 12906824, 15893380

Genes: COASY, PANK3, PANK2, PANK1, PANK4, ENPP3, ENPP1, HIBCH, PPCDC, PPCS